Factors influencing the spatiotemporal heterogeneity of tumor-associated neutrophils
Spatiotemporal dynamics of tumor-associated neutrophils: bridging the gap between cancer progression and immunotherapy. Xiangyuan Chu, et al. Mol Cancer. 2026;25(NA). PMC12918372, F1

The factors influencing the spatiotemporal heterogeneity of tumor-associated neutrophils. This figure illustrates the multifactorial regulatory network that governs the spatial heterogeneity of tumor-associated neutrophils (TANs) within the tumor microenvironment (TME), integrating molecular cues, cellular interactions, and microenvironmental influences. Created in https://BioRender.com. (A) Chemokine-mediated recruitment of TANs. Tumor cells, stromal cells, and immune components secrete various chemokines (e.g., CXCL12, CXCL1/2/5) and cytokines (e.g., IL-8, G-CSF, IL-17 A), which bind directly or indirectly to cognate receptors on neutrophils. These interactions promote neutrophil extravasation and directional migration into the TME. (B) Crosstalk between TANs and immune cells. Macrophage-derived IL-1β and miR-146a-enriched exosomes enhance TAN recruitment and neutrophil extracellular traps (NETs) formation. TANs spatially inhibit T cell activity by engaging PD-L1/PD-1 interactions and suppress T cell activation via the secretion of arginase-1, reactive oxygen species (ROS), and nitric oxide (NO). Additionally, TANs attract regulatory T cells (Tregs) and B cells through TNF-α secretion, and impair NK cell cytotoxicity via ROS. Conversely, T cell-derived cytokines (IL-17, IL-22, IFN-γ) can recruit TANs that paradoxically enhance T cell activation. (C) TAN–tumor cell interactions. Tumor cells promote TAN recruitment through the secretion of IL-8, IL-17, and exosomes. The tumor cell-derived factor KIAA1199 upregulates the production of chemokines CXCL1 and CXCL3 by activating signaling pathways (e.g., TGF-β/SMAD3), thereby recruiting neutrophils. Cathepsin C, secreted by tumor cells, binds to membrane-bound proteinase 3 on TANs, promoting IL-6 and CCL3 release and further neutrophil recruitment. (D) TANs within vascular niches. CD15⁺CD45⁺ TANs preferentially localize to the perivascular niche. Endothelial cells, upon Notch activation, upregulate VCAM1 expression, facilitating TANs recruitment and infiltration. TANs in these regions promote angiogenesis by secreting VEGF, Bv8, and matrix metalloproteinase-9 (MMP-9). (E) TANs in ECM Regions. TANs exhibit spatial co-localization with cancer-associated fibroblasts (CAFs), which recruit TANs via the CXCL12/CXCR4 axis and IL-1β signaling. In turn, TANs promote the formation of inflammatory CAFs through IL-1β secretion and contribute to ECM degradation by releasing MMP-9, thereby facilitating tumor invasion. (F) TANs in Hypoxic Niches. Hypoxic regions within tumors upregulate HIF-1α and HIF-2α, promoting TAN accumulation. Tumor-derived succinate enhances TAN metabolic activity. Evidence from chronic obstructive pulmonary disease suggests that hypoxia-induced neutrophils exhibit elevated secretion of elastase, myeloperoxidase, lactoferrin, MMP-9, IL-8, and IL-1β, alongside reduced TNF-α production, a phenomenon yet to be fully characterized in cancer

Automatic matches of the figure's words to Homo sapiens gene names (unchecked): CXCR4, CXCL17, S100A8, CXCR1, CXCL1, CXCL2, CXCR2, TNF, CCL3, CTSC, ARG1, HIF1A, COPD
